Pathway figure: Diagram shows the enzyme points (in cycle) on which the effects of n-3 PUFA might operate in the homocysteine metabolic pathway of relevance
Paper: Effect of n-3 polyunsaturated fatty acid on gene expression of the critical enzymes involved in homocysteine metabolism. Tao Huang, et al. Nutr J. 2012;11:6-6. PMC3292920, F1
Automatic matches of the figure's words to Homo sapiens gene names (unchecked): MTR, BHMT, VIT, MTHFR, CBS

Caption: The diagram shows the enzyme points (in cycle) on which the effects of n-3 PUFA might operate in the homocysteine metabolic pathway of relevance. The critical genes in cycle were determined in present study. MTR: 5-methyltetrahydrofolate-homocysteine methyltransferase; MAT: methionine adenosyl transferase; SAHH: S-adenosylhomocysteine hydrolases; CBS: Cystathionine β-synthase; CSE: Cystathionine γ-lyase; MTHFR: Methylenetetrahydrafolate reductase; BHMT: Betaine-homocysteine methyltransferase; DMG: Dimethylglycine; 5, 10-CH3-THF: 5, 10-Methylene-Tetrahydrofolate; 5-CH3-THF: 5-Methyl-Tetrahydrofolate; THF: Tetrahydrofolate; SHMT: Serine hydroxymethyl transferase; Pi: Orthophosphate; PPi: Pyrophosphate.
